Relations of Homo sapiens CITED4 in Comparative Toxicogenomics Database, through Pathway Commons
This database curates links between chemicals and genes. Its gene-to-gene pairs are inferred by rule, often only because both genes are linked to the same chemical, so the cited papers may not show a direct effect.

CITED4 has its expression controlled by INS [PMID 28628672]; NAT10 [PMID 35877022].
CITED4 is affected by 17beta-estradiol [PMID 22574217]; 3-isobutyl-1-methyl-7H-xanthine [PMID 28628672]; Lactic Acid [PMID 30851411]; N(alpha)-methyl-L-tryptophan [PMID 31054353]; N-nitrosodiethylamine [PMID 21527772]; aflatoxin B1 [PMID 20106945]; aldehyde [PMID 25014914]; aristolochic acid A [PMID 33212167]; avobenzone [PMID 31016361]; benzo[a]pyrene [PMID 20106945, 21839799, 22228805, 27901495, 32234424]; butan-1-ol [PMID 29432896]; butanal [PMID 26079696]; calcitriol [PMID 16002434]; cisplatin [PMID 27392435]; copper(II) sulfate [PMID 19549813]; cyclosporin A [PMID 20106945]; dexamethasone [PMID 28628672]; diazinon [PMID 22964155]; disodium selenite [PMID 18175754]; doxorubicin [PMID 29803840]; fonofos [PMID 22847954]; indometacin [PMID 28628672]; iron dichloride [PMID 35984750]; isobutanol [PMID 29432896]; melphalan [PMID 22363485].
CITED4 is affected by ozone [PMID 35430440]; parathion [PMID 22847954]; pentanal [PMID 26079696]; propanal [PMID 26079696]; silicon dioxide [PMID 25895662]; sulforaphane [PMID 31838189]; sunitinib [PMID 31533062]; terbufos [PMID 22847954]; triclosan [PMID 30510588]; troglitazone [PMID 19140230]; urethane [PMID 28818685].